RHEA:43116: N-octanoylsphinganine + 2 Fe(II)-[cytochrome b5] + O2 + 2 H(+) = N-octanoyl-4-hydroxysphinganine + 2 Fe(III)-[cytochrome b5] + H2O

Participants:
- N-octanoylsphinganine [N-octanoyldihydrosphingosine]: CHEBI:82841; formula C26H53NO3, charge 0; SMILES CCCCCCCCCCCCCCC[C@@H](O)[C@H](CO)NC(=O)CCCCCCC
- O2 [dioxygen]: CHEBI:15379; formula O2, charge 0; SMILES O=O
- 2 x Fe(II)-[cytochrome b5]: GENERIC:10438; reactive part Fe(2+) (CHEBI:29033)
- 2 x H(+) [hydron]: CHEBI:15378; formula H, charge 1; SMILES [H+]
- N-octanoyl-4-hydroxysphinganine [N-octanoylphytosphingosine]: CHEBI:82842; formula C26H53NO4, charge 0; SMILES CCCCCCCCCCCCCC[C@@H](O)[C@@H](O)[C@H](CO)NC(=O)CCCCCCC
- H2O [water]: CHEBI:15377; formula H2O, charge 0; SMILES O
- 2 x Fe(III)-[cytochrome b5]: GENERIC:10439; reactive part Fe(3+) (CHEBI:29034)
Reaction SMILES (left to right): CCCCCCCCCCCCCCC[C@@H](O)[C@H](CO)NC(=O)CCCCCCC.[Fe+2].[Fe+2].O=O.[H+].[H+]>>CCCCCCCCCCCCCC[C@@H](O)[C@@H](O)[C@H](CO)NC(=O)CCCCCCC.[Fe+3].[Fe+3].[H]O[H]
Status: approved, chemically balanced.
Gene Ontology function: GO:0102772 sphingolipid C4-monooxygenase activity
Specific form of: an N-acylsphinganine + 2 Fe(II)-[cytochrome b5] + O2 + 2 H(+) = an N-acyl-(4R)-4-hydroxysphinganine + 2 Fe(III)-[cytochrome b5] + H2O (RHEA:46364)

Enzymes curated in Swiss-Prot (5 proteins, 5 organisms):
- Homo sapiens (Human): DEGS2, Sphingolipid delta(4)-desaturase/C4-monooxygenase DES2 (Q6QHC5; physiological direction left-to-right; experimental; PMID:15063729)
- Bos taurus (Bovine): DEGS2, Sphingolipid delta(4)-desaturase/C4-monooxygenase DES2 (Q0II71; physiological direction left-to-right; by similarity)
- Caenorhabditis elegans: ttm-5, Putative sphingolipid delta(4)-desaturase/C4-monooxygenase (G5EC63; physiological direction left-to-right; by similarity)
- Mus musculus (Mouse): Degs2, Sphingolipid delta(4)-desaturase/C4-monooxygenase DES2 (Q8R2F2; physiological direction left-to-right; by similarity)
- Rattus norvegicus (Rat): Degs2, Sphingolipid delta(4)-desaturase/C4-monooxygenase DES2 (Q564G3; physiological direction left-to-right; by similarity)

Literature: PMID:15063729
